MNXR198656: reaction in the MetaNetX namespace

Reaction: FADH2 + NAD(P) = an oxidized flavoprotein (FAD) + NAD(P)H
Not balanced or not checked.

The same reaction in each source database:
- MetaCyc FAD-RED-RXN: NAD(P)H + an oxidized flavoprotein (FAD) + 2 H+ => NAD(P)+ + a reduced flavoprotein (FADH2)
